Vecuronium Bromide
Homo sapiens, Comparative Toxicogenomics Database, MeSH D014673

Vecuronium Bromide results in increased secretion of protein:
- HEXB (PMID 19758318)

Vecuronium Bromide results in increased expression of mRNA:
- HSD11B2 (PMID 29486207)

Vecuronium Bromide results in increased expression of protein:
- HSD11B2 (PMID 29486207)

Interactions in context:
- Vecuronium Bromide inhibits the reaction [Nicotine results in decreased expression of ABCA1 mRNA] (PMID 30036686)
- Vecuronium Bromide inhibits the reaction [Nicotine results in decreased expression of ABCA1 protein] (PMID 30036686)
- Vecuronium Bromide inhibits the reaction [Nicotine results in decreased expression of ABCG1 mRNA] (PMID 30036686)
- Vecuronium Bromide inhibits the reaction [Nicotine results in decreased expression of ABCG1 protein] (PMID 30036686)
- Vecuronium Bromide inhibits the reaction [N-Methylscopolamine binds to CHRM1 protein] (PMID 9846649)
- Vecuronium Bromide inhibits the reaction [N-Methylscopolamine binds to CHRM2 protein] (PMID 9846649)
- Vecuronium Bromide inhibits the reaction [N-Methylscopolamine binds to CHRM3 protein] (PMID 9846649)
- Vecuronium Bromide inhibits the reaction [N-Methylscopolamine binds to CHRM4 protein] (PMID 9846649)
- Vecuronium Bromide inhibits the reaction [N-Methylscopolamine binds to CHRM5 protein] (PMID 9846649)
- Vecuronium Bromide inhibits the reaction [Acetylcholine results in increased activity of [CHRNA3 protein binds to CHRNB2 protein]] (PMID 16931985)
- Vecuronium Bromide inhibits the reaction [Acetylcholine results in increased activity of [CHRNA3 protein binds to CHRNB4 protein]] (PMID 16931985)
- Vecuronium Bromide inhibits the reaction [Acetylcholine results in increased activity of [CHRNA4 protein binds to CHRNB2 protein]] (PMID 16931985)
- Vecuronium Bromide inhibits the reaction [epibatidine binds to [CHRNA4 protein binds to CHRNB2 protein]] (PMID 14645658)
- Vecuronium Bromide results in decreased activity of [CHRNA4 protein binds to CHRNB2 protein] (PMID 14645658)
- Vecuronium Bromide inhibits the reaction [Acetylcholine results in increased activity of CHRNA7 protein] (PMID 16931985)
- Vecuronium Bromide inhibits the reaction [Nicotine results in decreased expression of CYP19A1 mRNA] (PMID 30959089)
- Vecuronium Bromide inhibits the reaction [Nicotine results in decreased expression of CYP19A1 protein] (PMID 30959089)
- Vecuronium Bromide inhibits the reaction [Nicotine results in increased expression of EGR1 mRNA] (PMID 29486207)
- Vecuronium Bromide inhibits the reaction [Nicotine results in increased expression of EGR1 protein] (PMID 29486207)
- Vecuronium Bromide inhibits the reaction [Nicotine results in increased phosphorylation of ELK1 protein] (PMID 29486207)
- Vecuronium Bromide inhibits the reaction [Nicotine results in decreased expression of HSD11B2 mRNA] (PMID 29486207)
- Vecuronium Bromide inhibits the reaction [Nicotine results in decreased expression of HSD11B2 protein] (PMID 29486207)
- Vecuronium Bromide inhibits the reaction [Nicotine results in increased phosphorylation of MAPK1 protein] (PMID 29486207)
- Vecuronium Bromide inhibits the reaction [Nicotine results in increased phosphorylation of MAPK3 protein] (PMID 29486207)
- Vecuronium Bromide inhibits the reaction [Nicotine results in decreased expression of NR1H2 mRNA] (PMID 30036686)
- Vecuronium Bromide inhibits the reaction [Nicotine results in decreased expression of NR1H2 protein] (PMID 30036686)
- Vecuronium Bromide inhibits the reaction [Nicotine results in decreased expression of NR1H3 mRNA] (PMID 30036686)
- Vecuronium Bromide inhibits the reaction [Nicotine results in decreased expression of NR1H3 protein] (PMID 30036686)
- Vecuronium Bromide inhibits the reaction [Nicotine results in decreased expression of SCARB1 mRNA] (PMID 30036686)
- Vecuronium Bromide inhibits the reaction [Nicotine results in decreased expression of SCARB1 protein] (PMID 30036686)

Effects on cell and tissue processes:
- Vecuronium Bromide inhibits the reaction [[Nicotine results in decreased estrogen biosynthetic process] which results in decreased abundance of Estradiol], in Ovary, Granulosa Cells, Cell Line, Tumor (PMID 30959089)
- Vecuronium Bromide results in increased histamine secretion mediated by immunoglobulin, in Skin, Mast Cells (PMID 1710428)
- Vecuronium Bromide results in increased histamine secretion mediated by immunoglobulin, in Lung, Mast Cells (PMID 1710428)
- Vecuronium Bromide inhibits the reaction [Nicotine results in decreased histone H3-K27 acetylation], in Ovary, Granulosa Cells, Cell Line, Tumor (PMID 30959089)
- Vecuronium Bromide inhibits the reaction [Nicotine results in decreased histone H3-K9 acetylation], in Ovary, Granulosa Cells, Cell Line, Tumor (PMID 30959089)
- Vecuronium Bromide results in decreased regulation of heart rate, in Heart (PMID 1983404)
- Vecuronium Bromide inhibits the reaction [[Nicotine results in increased testosterone biosynthetic process] which results in increased abundance of Testosterone], in Ovary, Granulosa Cells, Cell Line, Tumor (PMID 30959089)
